(9Z,13S,15Z)-12,13-epoxyoctadeca-9,11,15-trienoate (cpd39850) in ModelSEED biochemistry

formula C18H27O3, charge -1; SMILES CC/C=C\C[C@@H]1OC1=C/C=C\CCCCCCCC(=O)[O-]; InChIKey YZBZORUZOSCZRN-YWHLHSFDSA-M

Synonyms: (9Z)-11-{(3S)-3-[(2Z)-pent-2-en-1-yl]oxiran-2-ylidene}undec-9-enoate

ChEBI 36438

Formed in:
- 13(S)-HPOT => H2O + (9Z,13S,15Z)-12,13-epoxyoctadeca-9,11,15-trienoate (rxn49667)
Consumed in:
- (9Z,13S,15Z)-12,13-epoxyoctadeca-9,11,15-trienoate => 12-OPDA (rxn49490)